Hepatic transcriptome profiling according to growth rate reveals acclimation in metabolic regulatory mechanisms to cyclic heat stress in broiler chickens
Hepatic transcriptome profiling according to growth rate reveals acclimation in metabolic regulatory mechanisms to cyclic heat stress in broiler chickens. C. Lim, et al. Poult Sci. 2022 Dec;101(12):102167. PMC9579409, F5

Gene modulation associated with significant Kyoto Encyclopedia of Genes and Genomes (KEGG) pathways in the different BW groups on d 36. (A) Gene modulation was determined based on gene expression values in the “cell replication pathway” enriched specifically in the D36B (bottom 10%) group. (B) Gene modulation in the “alanine, aspartate, and glutamate metabolism” enriched in D36A (average). (C, D) Gene modulation in the “fatty acid biosynthesis and steroid biosynthesis pathway” enriched in D36T (top 10%).

Text mining of the figure suggests these Homo sapiens genes: MAG, CS, INA, APP, IDE, KL, AGA
